Possible Homo sapiens genes, matched automatically to the figure's text: HK2, G6PD, PGD, PFKP, TALDO1, RPIA, PDK1, LDHA, GLS

Caption: (a) EGFRvIII-mTORC2 axis promotes the activation of two independent downstream effectors AKT and c-Myc, which facilitate the metabolic reprogramming. (b) The chief metabolic pathways that contribute to the production of macromolecules and energy in rapidly dividing cells are glycolysis, TCA cycle, pentose phosphate pathway (PPP), and glutaminolysis. Green boxes denote the downstream effector of mTORC2: AGC subfamily kinases including AKT, and c-Myc up-regulated independently of AKT. AKT and c-Myc reprogram cellular metabolism by activating glycolytic enzymes (GLUT1, HK2, PFKP, PKM2, LDHA and PDK1), PPP enzymes (G6PD, PGD, RPIA and Taldo1), and glutaminase (GLS). Serine pathway, which plays a role in the cancer pathogenesis [,], may be regulated by EGFR signaling through the expression of phosphoglycerate dehydrogenase (PHGDH) [].
Paper: mTORC2 in the center of cancer metabolic reprogramming. Kenta Masui, et al. Trends Endocrinol Metab. ;25(7):364-373. PMC4077930, Figure 3
Pathway figure: mTORC2 in the center of cancer metabolic reprogramming
